Pathway: GMP biosynthesis
Organism: Staphylococcus aureus (strain COL)

Class: Purine metabolism

Sub-pathway: GMP from XMP (L-Gln route)
Step 1 of 1: GMP synthase [glutamine-hydrolyzing], gene guaA (SACOL0461), UniProt Q5HIQ6, EC 6.3.5.2
  XMP + L-glutamine + ATP + H2O = GMP + L-glutamate + AMP + diphosphate + 2 H(+) [RHEA:11680]
  Evidence for the pathway: by sequence model
